# hsa-miR-1254

Organism: Mus musculus
Source: miRTarBase
Content: experimentally tested microRNA to target interactions; genes are those of the organism named

Weak evidence from HITS-CLIP聽, PMID 24038734 (1):
Tbc1d13
